Scott2024 - Genome-scale metabolic model of Clostridium luticellarii (BioModels MODEL2411260001): Transport reactions
Organism: Clostridium luticellarii
75 reactions and 47 genes.
The model assigns no subsystems; reactions are grouped by the KEGG pathway of their KEGG reaction, so a group may be only a fragment of its pathway.

- Acetate [extracellular space] + H+ [extracellular space] <-> Acetate [cytosol] + H+ [cytosol]. Acetate reversible transport via proton symport, no gene assigned.
- L-Asparagine [extracellular space] + H+ [extracellular space] <-> L-Asparagine [cytosol] + H+ [cytosol]. L asparagine reversible transport via proton symport, no gene assigned.
- 0.000223 10-Formyltetrahydrofolate [cytosol] + 0.000223 5-Methyltetrahydrofolate [cytosol] + 0.000279 Acetyl-CoA [cytosol] + 0.000223 Adenosylcobalamin [cytosol] + 0.385133 L-Alanine [cytosol] + 0.000223 S-Adenosyl-L-methionine [cytosol] + 0.221767 L-Arginine [cytosol] + 0.180728 L-Asparagine [cytosol] + 0.180728 L-Aspartate [cytosol] + 46.719 ATP [cytosol] + 2e-06 Biotin [cytosol] + 0.005098 Calcium [cytosol] + 0.000223 Chorismate [cytosol] + 0.005098 Chloride [cytosol] + 0.002669 Cardiolipin (tetratetradecanoyl, n-C14:0) [cytosol] + 0.008057 Cardiolipin (tetrahexadecanoyl, n-C16:0) [cytosol] + 0.011798 Cardiolipin (tetrahexadec-9-enoyl, n-C16:1) [cytosol] + 0.000471 Cardiolipin (tetraoctadec-11-enoyl, n-C18:1) [cytosol] + 0.000167 CoA [cytosol] + 2.5e-05 Co2+ [cytosol] + 0.040484 CTP [cytosol] + 0.000694 Copper [cytosol] + 0.068661 L-Cysteine [cytosol] + 0.029167 DATP [cytosol] + 0.013104 DCTP [cytosol] + 0.013104 DGTP [cytosol] + 0.029167 DTTP [cytosol] + 0.000223 FAD [cytosol] + 0.013822 Fe2+ [cytosol] + 0.197302 L-Glutamine [cytosol] + 0.197302 L-Glutamate [cytosol] + 0.459319 Glycine [cytosol] + 0.065225 GTP [cytosol] + 42.656 H2O [cytosol] + 0.071028 L-Histidine [cytosol] + 0.217821 L-Isoleucine [cytosol] + 0.191179 Potassium [cytosol] + 0.337781 L-Leucine [cytosol] + 0.257282 L-Lysine [cytosol] + 3.1e-05 Malonyl CoA [cytosol] + 0.115224 L-Methionine [cytosol] + 0.008496 Magnesium [cytosol] + 0.000223 5,10-Methylenetetrahydrofolate [cytosol] + 0.000677 Manganese [cytosol] + 7e-06 Molybdate [cytosol] + 0.006457 Two linked disacharide tetrapeptide murein units (uncrosslinked, middle of chain) [extracellular space] + 0.006538 Two disacharide linked murein units, tetrapeptide corsslinked tetrapeptide (A2pm->D-ala) (middle of chain) [extracellular space] + 0.000807 Three disacharide linked murein units (tetrapeptide crosslinked tetrapeptide (A2pm->D-ala) & tetrapeptide corsslinked tetrapeptide (A2pm->D-ala)) (middle of chain) [extracellular space] + 0.001787 NAD+ [cytosol] + 4.5e-05 NADH [cytosol] + 0.000112 NADP+ [cytosol] + 0.000335 NADPH [cytosol] + 0.012745 Ammonium [cytosol] + 0.000316 Nickel [cytosol] + 0.040045 Phosphatidylethanolamine (ditetradecanoyl, n-C14:0) [cytosol] + 0.120861 Phosphatidylethanolamine (dihexadecanoyl, n-C16:0) [cytosol] + 0.176979 Phosphatidylethanolamine (dihexadec-9enoyl, n-C16:1) [cytosol] + 0.00707 Phosphatidylethanolamine (dioctadec-11-enoyl, n-C18:1) [cytosol] + 0.00961 Phosphatidylglycerol (ditetradecanoyl, n-C14:0) [cytosol] + 0.029005 Phosphatidylglycerol (dihexadecanoyl, n-C16:0) [cytosol] + 0.042474 Phosphatidylglycerol (dihexadec-9-enoyl, n-C16:1) [cytosol] + 0.001696 Phosphatidylglycerol (dioctadec-11-enoyl, n-C18:1) [cytosol] + 0.1389 L-Phenylalanine [cytosol] + 0.165733 L-Proline [cytosol] + 0.000223 Pyridoxal 5'-phosphate [cytosol] + 0.000223 Riboflavin [cytosol] + 0.161787 L-Serine [cytosol] + 0.004248 Sulfate [cytosol] + 0.015433 Glycerol teichoic acid (n=25), unlinked, D-ala (specific CL) [cytosol] + 0.000223 5,6,7,8-Tetrahydrofolate [cytosol] + 0.000223 Thiamine diphosphate [cytosol] + 0.190199 L-Threonine [cytosol] + 0.042617 L-Tryptophan [cytosol] + 0.103386 L-Tyrosine [cytosol] + 5.5e-05 Undecaprenyl diphosphate [cytosol] + 0.043698 UTP [cytosol] + 0.317261 L-Valine [cytosol] + 0.000333 Zinc [cytosol] -> 46.666 ADP [cytosol] + 46.666 H+ [cytosol] + 46.6618 Phosphate [cytosol] + 0.286968 Diphosphate [cytosol]. Clostridium ljungdahlii biomass objective function (iAF1xxx) - WT - with 46.666 GAM estimate, no gene assigned.
- L-Aspartate [extracellular space] + H+ [extracellular space] -> L-Aspartate [cytosol] + H+ [cytosol]. L aspartate reversible transport via proton symport, no gene assigned.
- R R 2 3 Butanediol [cytosol] <-> R R 2 3 Butanediol [extracellular space]. R R  butanediol transport, no gene assigned.
- Butanol [extracellular space] -> Butanol [cytosol]. Butanol transport by diffusion, no gene assigned. Closed in the default model.
- Butyrate (n-C4:0) [extracellular space] <-> Butyrate (n-C4:0) [cytosol]. Butyrate transport (diffusion), no gene assigned.
- ATP [cytosol] + L-Cysteine [extracellular space] + H2O [cytosol] -> ADP [cytosol] + L-Cysteine [cytosol] + H+ [cytosol] + Phosphate [cytosol]. L-cysteine transport via ABC system (EC 3.6.3.21), no gene assigned.
- ATP [cytosol] + Copper [extracellular space] + H2O [cytosol] -> ADP [cytosol] + Copper [cytosol] + H+ [cytosol] + Phosphate [cytosol]. Copper transport via ABC system (EC 3.6.3.4), no gene assigned.
- ATP [cytosol] + Calcium [extracellular space] + H2O [cytosol] -> ADP [cytosol] + Calcium [cytosol] + H+ [cytosol] + Phosphate [cytosol]. Calcium transport via ABC system (EC 3.6.3.8), no gene assigned.
- L-Citrulline [extracellular space] + H+ [extracellular space] <-> L-Citrulline [cytosol] + H+ [cytosol]. Citrulline reversible transport via proton symport, no gene assigned.
- 2 Chloride [extracellular space] + H+ [cytosol] <-> 2 Chloride [cytosol] + H+ [extracellular space]. Chloride transport via proton antiport (2:1) (periplasm), no gene assigned.
- CO2 [extracellular space] <-> CO2 [cytosol]. CO2 transporter via diffusion, no gene assigned.
- ATP [cytosol] + Co2+ [extracellular space] + H2O [cytosol] -> ADP [cytosol] + Co2+ [cytosol] + H+ [cytosol] + Phosphate [cytosol]. Cobalt transport via ABC system, no gene assigned.
- Carbon monoxide [cytosol] <-> Carbon monoxide [extracellular space]. CO transporter via diffusion, no gene assigned.
- H+ [extracellular space] + L-Methionine [extracellular space] <-> H+ [cytosol] + L-Methionine [cytosol]. L methionine reversible transport via proton symport, no gene assigned.
- L-Arabinose [extracellular space] + ATP [cytosol] + H2O [cytosol] -> ADP [cytosol] + L-Arabinose [cytosol] + H+ [cytosol] + Phosphate [cytosol]. L-arabinose transport via ABC system (EC 3.6.3.17), encoded by CLJU_RS00965 [PRR84243.1].
- Biotin [extracellular space] + H+ [extracellular space] -> Biotin [cytosol] + H+ [cytosol]. Biotin uptake, encoded by CLJU_RS12040 [PRR84951.1].
- H+ [extracellular space] + D-Lactate [extracellular space] <-> H+ [cytosol] + D-Lactate [cytosol]. D lactate transport via proton symport, encoded by CLJU_RS10610 [PRR81603.1].
- Ethanol [extracellular space] <-> Ethanol [cytosol]. Ethanol reversible transport, no gene assigned.
- Folate [extracellular space] + H+ [extracellular space] <-> Folate [cytosol] + H+ [cytosol]. Folate transport via proton simport, no gene assigned.
- H+ [extracellular space] + D-Serine [extracellular space] -> H+ [cytosol] + D-Serine [cytosol]. D-serine transport via proton symport, encoded by CLJU_RS08795 [PRR85502.1].
- D-Alanine [extracellular space] + H+ [extracellular space] -> D-Alanine [cytosol] + H+ [cytosol]. D-alanine transport via proton symport, encoded by CLJU_RS08795 [PRR85502.1].
- Cytosine [extracellular space] + H+ [extracellular space] -> Cytosine [cytosol] + H+ [cytosol]. Cytosine transport in via proton symport, encoded by CLJU_RS09415 [PRR82462.1].
- D-Glucose [extracellular space] + H+ [extracellular space] -> D-Glucose [cytosol] + H+ [cytosol]. D-glucose transport in via proton symport, no gene assigned.
- ATP [cytosol] + L-Glutamine [extracellular space] + H2O [cytosol] -> ADP [cytosol] + L-Glutamine [cytosol] + H+ [cytosol] + Phosphate [cytosol]. L-glutamine transport via ABC system (EC 3.6.3.21), no gene assigned.
- ATP [cytosol] + L-Glutamate [extracellular space] + H2O [cytosol] -> ADP [cytosol] + L-Glutamate [cytosol] + H+ [cytosol] + Phosphate [cytosol]. L-glutamate transport via ABC system (EC 3.6.3.21), no gene assigned.
- H2O [extracellular space] <-> H2O [cytosol]. H2O transport via diffusion, no gene assigned.
- Hydrogen [cytosol] <-> Hydrogen [extracellular space]. Hydrogen transport, no gene assigned.
- Formate [extracellular space] + H+ [extracellular space] -> Formate [cytosol] + H+ [cytosol]. Formate transport in via proton symport, encoded by CLJU_RS18460 [PRR86959.1].
- H+ [extracellular space] + L-Histidine [extracellular space] <-> H+ [cytosol] + L-Histidine [cytosol]. L histidine reversible transport via proton symport, no gene assigned.
- ATP [cytosol] + Fe2+ [extracellular space] + H2O [cytosol] -> ADP [cytosol] + Fe2+ [cytosol] + H+ [cytosol] + Phosphate [cytosol]. Iron (II) transport via ABC system, encoded by CLJU_RS10630 [PRR81966.1] and CLJU_RS10635 [PRR81967.1].
- D-Glucuronate [extracellular space] + H+ [extracellular space] <-> D-Glucuronate [cytosol] + H+ [cytosol]. D-glucuronate transport via proton symport, reversible, encoded by CLJU_RS01890 [PRR82780.1].
- D-Gluconate [extracellular space] + H+ [extracellular space] <-> D-Gluconate [cytosol] + H+ [cytosol]. D-gluconate transport via proton symport, reversible, encoded by CLJU_RS05690 [PRR85056.1] or CLJU_RS00300 [PRR83228.1].
- L-Glutamate [extracellular space] + H+ [extracellular space] -> L-Glutamate [cytosol] + H+ [cytosol]. L glutamate transport via proton symport  reversible, encoded by CLJU_RS10210 [PRR81550.1].
- D-Galacturonate [extracellular space] + H+ [extracellular space] <-> D-Galacturonate [cytosol] + H+ [cytosol]. D-galacturonate transport via proton symport, reversible, encoded by CLJU_RS01890 [PRR82780.1].
- L-Glutamate [extracellular space] + Sodium [extracellular space] -> L-Glutamate [cytosol] + Sodium [cytosol]. Na+/glutamate symport, encoded by CLJU_RS10210 [PRR81550.1].
- ATP [cytosol] + H2O [cytosol] + Manganese [extracellular space] -> ADP [cytosol] + H+ [cytosol] + Manganese [cytosol] + Phosphate [cytosol]. Manganese transport via ABC system (EC 3.6.3.35), no gene assigned.
- H+ [extracellular space] + L-Lysine [extracellular space] <-> H+ [cytosol] + L-Lysine [cytosol]. L lysine reversible transport via proton symport, encoded by CLJU_RS10705 [PRR81974.1].
- ATP [cytosol] + H2O [cytosol] + Nickel [extracellular space] -> ADP [cytosol] + H+ [cytosol] + Nickel [cytosol] + Phosphate [cytosol]. Nickel transport via ABC system (EC 3.6.3.24), no gene assigned.
- D-Mannose [extracellular space] + Phosphoenolpyruvate [cytosol] -> D-Mannose 6-phosphate [cytosol] + Pyruvate [cytosol]. D-mannose transport via PEP:Pyr PTS, encoded by CLJU_RS01445 [PRR86363.1].
- H+ [extracellular space] + Pyruvate [extracellular space] <-> H+ [cytosol] + Pyruvate [cytosol]. Pyruvate transport in via proton symport, no gene assigned.
- Magnesium [cytosol] <-> Magnesium [extracellular space]. Magnesium transport in/out via permease (no H+), encoded by CLJU_RS01455 [PRR86361.1].
- Pyridoxine [extracellular space] <-> Pyridoxine [cytosol]. Pyridoxine transport via diffusion, no gene assigned.
- H+ [extracellular space] + L-Serine [extracellular space] <-> H+ [cytosol] + L-Serine [cytosol]. L serine reversible transport via proton symport, encoded by CLJU_RS08795 [PRR85502.1].
- H+ [extracellular space] + Thiamin [extracellular space] -> H+ [cytosol] + Thiamin [cytosol]. Thiamine transport in via proton symport, no gene assigned.
- H+ [extracellular space] + Riboflavin [extracellular space] -> H+ [cytosol] + Riboflavin [cytosol]. Riboflavin transport in via proton symport, encoded by CLJU_RS01315 [PRR86163.1].
- Undecaprenyl phosphate [extracellular space] -> Undecaprenyl phosphate [cytosol]. Undecaprenyl phosphate transport (external to cytoplasm), no gene assigned.
- H+ [extracellular space] + Sulfate [extracellular space] -> H+ [cytosol] + Sulfate [cytosol]. Sulfate transport in via proton symport, encoded by CLJU_RS03010 [PRR86223.1].
- ATP [cytosol] + H2O [cytosol] + Phosphate [extracellular space] -> ADP [cytosol] + H+ [cytosol] + 2 Phosphate [cytosol]. Phosphate transport via ABC system (EC 3.6.3.27), encoded by pstB [PRR86452.1].
- ATP [cytosol] + H2O [cytosol] + Taurine [extracellular space] -> ADP [cytosol] + H+ [cytosol] + Phosphate [cytosol] + Taurine [cytosol]. Taurine transport via ABC system (EC 3.6.3.36), encoded by CLJU_RS13065 [PRR85308.1] and CLJU_RS13070 [PRR85309.1] and CLJU_RS13075 [PRR85310.1].
- H+ [extracellular space] + L-Tryptophan [extracellular space] <-> H+ [cytosol] + L-Tryptophan [cytosol]. L tryptophan reversible transport via proton symport, encoded by CLJU_RS14305 [PRR82364.1].
- Undecaprenyl-diphospho-N-acetylmuramoyl-(N-acetylglucosamine)-L-ala-D-glu-meso-2,6-diaminopimeloyl-D-ala-D-ala [cytosol] <-> Undecaprenyl-diphospho-N-acetylmuramoyl-(N-acetylglucosamine)-L-ala-D-glu-meso-2,6-diaminopimeloyl-D-ala-D-ala [extracellular space]. PBP substrate translocator, encoded by CLJU_RS05215 [PRR86581.1].
- H+ [extracellular space] + Uracil [extracellular space] -> H+ [cytosol] + Uracil [cytosol]. Uracil transport in via proton symport, encoded by CLJU_RS05270 [PRR86569.1].
- Glycine [extracellular space] + H+ [extracellular space] -> Glycine [cytosol] + H+ [cytosol]. Glycine reversible transport via proton symport, encoded by CLJU_RS08795 [PRR85502.1].
- ATP [cytosol] + D-Galactose [extracellular space] + H2O [cytosol] -> ADP [cytosol] + D-Galactose [cytosol] + H+ [cytosol] + Phosphate [cytosol]. D-galactose transport via ABC system (EC 3.6.3.17), encoded by PRR85282.1 or PRR85692.1.
- ATP [cytosol] + H2O [cytosol] + Sulfate [extracellular space] -> ADP [cytosol] + H+ [cytosol] + Phosphate [cytosol] + Sulfate [cytosol]. Sulfate transport via ABC system (EC 3.6.3.25), encoded by PRR81735.1.
- Ferredoxin (reduced form 4:2) [cytosol] + 3 H+ [cytosol] + NAD+ [cytosol] <-> Ferredoxin (oxidized form 4:2) [cytosol] + 2 H+ [extracellular space] + NADH [cytosol]. Ferredoxin:NAD oxidoreductase ( 2 protons traslocation), encoded by PRR84846.1.
- ATP [cytosol] + H2O [cytosol] + Molybdate [extracellular space] -> ADP [cytosol] + H+ [cytosol] + Molybdate [cytosol] + Phosphate [cytosol]. Molybdate transport via ABC system (EC 3.6.3.29), no gene assigned.
- H+ [extracellular space] + L-Isoleucine [extracellular space] <-> H+ [cytosol] + L-Isoleucine [cytosol]. L isoleucine reversible transport via proton symport, encoded by PRR85832.1.
- L-Arginine [extracellular space] + H+ [extracellular space] <-> L-Arginine [cytosol] + H+ [cytosol]. L arganine reversible transport via proton symport, encoded by CLJU_RS08795 [PRR85502.1] and PRR82044.1 and CLJU_RS10705 [PRR81974.1] and PRR86113.1.
- H+ [extracellular space] + L-Leucine [extracellular space] <-> H+ [cytosol] + L-Leucine [cytosol]. L leucine reversible transport via proton symport, encoded by PRR85832.1.
- ATP [cytosol] + H2O [cytosol] + Potassium [extracellular space] -> ADP [cytosol] + H+ [cytosol] + Potassium [cytosol] + Phosphate [cytosol]. Potassium ABC transporter (EC 3.6.3.10, 3.6.3.12), no gene assigned.
- ATP [cytosol] + H2O [cytosol] + Zinc [extracellular space] -> ADP [cytosol] + H+ [cytosol] + Phosphate [cytosol] + Zinc [cytosol]. Zinc transport via ABC system (EC 3.6.3.5), no gene assigned.
- H+ [extracellular space] + Manganese [extracellular space] -> H+ [cytosol] + Manganese [cytosol]. Manganese transport in via proton symport, encoded by CLJU_RS18795 [PRR85359.1] or PRR81369.1.
- Ammonium [extracellular space] <-> Ammonium [cytosol]. Ammonia reversible transport, encoded by PRR86872.1.
- H+ [extracellular space] + Phosphate [extracellular space] <-> H+ [cytosol] + Phosphate [cytosol]. Phosphate reversible transport via symport, encoded by pstB [PRR86452.1] and PRR86453.1 and PRR86454.1.
- ADP [cytosol] + 4 H+ [extracellular space] + Phosphate [cytosol] <-> ATP [cytosol] + H2O [cytosol] + 3 H+ [cytosol]. ATP synthase (four protons for one ATP) (EC 3.6.3.14), encoded by PRR86620.1 and atpC [PRR86197.1] and CLJU_RS01190 [PRR86198.1] and PRR86199.1 and CLJU_RS01180 [PRR86200.1] and PRR86201.1 and PRR86202.1 and CLJU_RS01165 [PRR86203.1] and CLJU_RS01160 [PRR86204.1].
- ATP [cytosol] + H2O [cytosol] + Putrescine [extracellular space] -> ADP [cytosol] + H+ [cytosol] + Phosphate [cytosol] + Putrescine [cytosol]. Putrescine transport via ABC system (EC 3.6.3.31), encoded by PRR81480.1.
- Glycerol [cytosol] <-> Glycerol [extracellular space]. Glycerol transport via channel, encoded by PRR85213.1.
- Propionate (n-C3:0) [extracellular space] <-> Propionate (n-C3:0) [cytosol]. Propionate transport, diffusion, no gene assigned.
- Methanol [extracellular space] <-> Methanol [cytosol]. Methanol diffusion, no gene assigned.
- Isobutyrate [extracellular space] <-> Isobutyrate [cytosol]. IBTtr, no gene assigned.
- Hexanoate (n-C6:0) [extracellular space] <-> Hexanoate (n-C6:0) [cytosol]. Transport of Hexanoate (N-C6:0), Extracellular, no gene assigned.
- Pentanoate [extracellular space] <-> Pentanoate [cytosol]. PTAtr, no gene assigned.

Genes: CLJU_RS00965, CLJU_RS12040, CLJU_RS10610, CLJU_RS08795, CLJU_RS09415, CLJU_RS18460, CLJU_RS10630, CLJU_RS10635, CLJU_RS01890, CLJU_RS05690, CLJU_RS00300, CLJU_RS10210, CLJU_RS10705, CLJU_RS01445, CLJU_RS01455, CLJU_RS01315, CLJU_RS03010, pstB, CLJU_RS13065, CLJU_RS13070, CLJU_RS13075, CLJU_RS14305, CLJU_RS05215, CLJU_RS05270, PRR85282.1, PRR85692.1, PRR81735.1, PRR84846.1, PRR85832.1, PRR82044.1, PRR86113.1, CLJU_RS18795, PRR81369.1, PRR86872.1, PRR86453.1, PRR86454.1, PRR86620.1, atpC, CLJU_RS01190, PRR86199.1, CLJU_RS01180, PRR86201.1, PRR86202.1, CLJU_RS01165, CLJU_RS01160, PRR81480.1, PRR85213.1